hypothetical protein (PA2033)

Organism: Pseudomonas aeruginosa PAO1
Location: Cytoplasmic
General function: oxidation-reduction process
Specific function: oxidoreductase activity